Pathway: 1,6-anhydro-N-acetylmuramate degradation
Organism: Cupriavidus pinatubonensis (strain JMP 134 / LMG 1197) (Cupriavidus necator (strain JMP 134))

Class: Amino-sugar metabolism

Member: Anhydro-N-acetylmuramic acid kinase, gene anmK (Reut_A0474), UniProt Q475S7, EC 2.7.1.170
  1,6-anhydro-N-acetyl-beta-muramate + ATP + H2O = N-acetyl-D-muramate 6-phosphate + ADP + H(+) [RHEA:24952]
  Evidence for the pathway: by sequence model
